PD-144418
Type: synthetic organic

Targets:
σ2 [Tmem97] (antagonist; pKi 5.9; mouse; PMID 9144641)
sigma receptor chaperone 1 [Sigmar1] (antagonist; pKi 10.1; mouse; PMID 9144641)